Organism: Streptococcus agalactiae serotype V (strain ATCC BAA-611 / 2603 V/R)

Member: Glycogen synthase, gene glgA (SAG0856), UniProt Q8E079, EC 2.4.1.21
  [(1->4)-alpha-D-glucosyl](n) + ADP-alpha-D-glucose = [(1->4)-alpha-D-glucosyl](n+1) + ADP + H(+) [RHEA:18189]
  Evidence for the pathway: by sequence model
Member: 1,4-alpha-glucan branching enzyme GlgB, gene glgB (SAG0853), UniProt Q8E081, EC 2.4.1.18
  Transfers a segment of a (1->4)-alpha-D-glucan chain to a primary hydroxy group in a similar glucan chain.
  Function: Catalyzes the formation of the alpha-1,6-glucosidic linkages in glycogen by scission of a 1,4-alpha-linked oligosaccharide from growing alpha-1,4-glucan chains and the subsequent attachment of the oligosaccharide to the alpha-1,6 position.
  Evidence for the pathway: by sequence model
Member: Glucose-1-phosphate adenylyltransferase, gene glgC (SAG0854), UniProt Q8E080, EC 2.7.7.27
  alpha-D-glucose 1-phosphate + ATP + H(+) = ADP-alpha-D-glucose + diphosphate [RHEA:12120]
  Function: Involved in the biosynthesis of ADP-glucose, a building block required for the elongation reactions to produce glycogen. Catalyzes the reaction between ATP and alpha-D-glucose 1-phosphate (G1P) to produce pyrophosphate and ADP-Glc.
  Evidence for the pathway: by sequence model

Pathway: glycogen biosynthesis (glycan biosynthesis) in Streptococcus agalactiae serotype V (strain ATCC BAA-611 / 2603 V/R).
